Organism: Homo sapiens
Source: CORUM
Cell line: COS cells
Purification: bioluminescence resonance energy transfer
Reference: PMID 18401761

Subunits (2):
- PTH1R (parathyroid hormone 1 receptor): Parathyroid hormone/parathyroid hormone-related peptide receptor
- SCTR (secretin receptor): Secretin receptor

Complex: PTH1R-SCTR complex
Functions: G protein-coupled receptor signaling pathway
